Left side:
- 3-sulfanylpentan-1-ol-L-cysteine [3-sulfanylpentan-1-ol-L-cysteine zwitterion]: CHEBI:156143; formula C8H17NO3S, charge 0; SMILES CCC(CCO)SC[C@H]([NH3+])C(=O)[O-]
- H2O [water]: CHEBI:15377; formula H2O, charge 0; SMILES O
Right side:
- 3-sulfanyl-1-pentanol [3-mercaptopentanol]: CHEBI:156144; formula C5H12OS, charge 0; SMILES CCC(S)CCO
- pyruvate: CHEBI:15361; formula C3H3O3, charge -1; SMILES CC(=O)C(=O)[O-]
- NH4(+) [ammonium]: CHEBI:28938; formula H4N, charge 1; SMILES [NH4+]
Reaction SMILES (left to right): CCC(CCO)SC[C@H]([NH3+])C(=O)[O-].[H]O[H]>>CCC(S)CCO.CC(=O)C(=O)[O-].[H][N+]([H])([H])[H]
Status: approved, chemically balanced.

Enzymes curated in Swiss-Prot (1 proteins, 1 organisms):
- Corynebacterium striatum: metC, Cysteine-S-conjugate beta-lyase (Q64HC5; physiological direction left-to-right; experimental; PMID:17191898)

Literature: PMID:17191898

These participants make up RHEA:64752: 3-sulfanylpentan-1-ol-L-cysteine + H2O = 3-sulfanyl-1-pentanol + pyruvate + NH4(+)
Gene Ontology function: GO:0047804 cysteine-S-conjugate beta-lyase activity
Cross-references: MetaCyc RXN-19554
Comment: Multi-step reaction: RHEA:64776 + RHEA:40667 + RHEA:40671.
Specific form of: an S-substituted L-cysteine + H2O = a thiol + pyruvate + NH4(+) (RHEA:18121)
